ecotropic viral integration site 5 protein
KEGG ortholog K20242
Symbol: EVI5

Functional classification:
KEGG Orthology (KO) > Brite Hierarchies > Protein families: genetic information processing > Membrane trafficking
Membrane trafficking > Protein recycling > Rab GTPases and associated proteins > Rab11 associated proteins

Genes in model organisms:
Homo sapiens (human): EVI5L, EVI5
Mus musculus (house mouse): Evi5, Evi5l
Drosophila melanogaster (fruit fly): Evi5
Caenorhabditis elegans (nematode): eat-17
Saccharomyces cerevisiae (budding yeast): GYP5
Arabidopsis thaliana (thale cress): AT3G02460, PAM1
Rattus norvegicus (rat): Evi5, Evi5l
Danio rerio (zebrafish): evi5a, evi5b, evi5l
Oryza sativa japonica (Japanese rice): 4345560

Cross-references:
GO: 0005096 0017137

References:
Dabbeekeh JT et al. The EVI5 TBC domain provides the GTPase-activating protein motif for RAB11. Oncogene 26:2804-8 (2007) doi:10.1038/sj.onc.1210081
Eldridge AG et al. The evi5 oncogene regulates cyclin accumulation by stabilizing the anaphase-promoting complex inhibitor emi1. Cell 124:367-80 (2006) doi:10.1016/j.cell.2005.10.038
